Lap3 (MGI:MGI:1914238)
GO-CAM causal activity model. Organism: Mus musculus.

Annotated activities:
- Lap3 has peptidase activity [direct assay: PMID 1914521]
Other statements:
- Lap3 (located in mitochondrion (part of brain)) [high throughput direct assay: PMID 14651853]
- Lap3 (located in mitochondrion (part of heart)) [high throughput direct assay: PMID 14651853]
- Lap3 (located in mitochondrion (part of liver)) [high throughput direct assay: PMID 14651853]
- Lap3 (located in mitochondrion (part of metanephros)) [high throughput direct assay: PMID 14651853]
- Lap3 (located in mitochondrion) [high throughput direct assay: PMID 18614015]
- Lap3 (located in trans-Golgi network) [sequence orthology: PMID 19474315]